Caption: TNF-α–primed neutrophils extravasate from blood vessels, translocate PR3/NE to the cellular surface, and discharge PGRN to the pericellular environment (i). During transmigration of interstitial tissues (ii), neutrophil activation is initially suppressed by relatively high pericellular levels of antiinflammatory PGRN (green shading), which is also produced locally by keratinocytes and epithelial cells of the skin. Until IC depots are reached, neutrophil activation is inhibited by PGRN. Surface receptors (e.g., Mac-1) recognize ICs, which results in signal transduction (black dotted arrow) and activation of the phox. The molecular pathway of PGRN-mediated inhibition is not completely understood, but it may interfere with integrin signaling after IC encounter (green dotted line inside the cell). Adherence of neutrophils to ICs (iii) further increases pericellular PR3 and NE activity. PR3 and NE cooperatively degrade PGRN in the early stage of neutrophilic activation to facilitate optimal neutrophil activation (red shading), resulting in sustained integrin signaling (red arrow) and robust production of ROS by the phox system. Subsequently, neutrophils release ROS together with other proinflammatory mediators and chemotactic agents, thereby enhancing the recruitment of further neutrophils and establishing inflammation (iv). In the absence of PR3/NE, the switch from inflammation-suppressing (ii) to inflammation-enhancing (iii) conditions is substantially delayed, resulting in diminished inflammation in response to ICs (iv).
Paper: Proteinase 3 and neutrophil elastase enhance inflammation in mice by inactivating antiinflammatory progranulin. Kai Kessenbrock, et al. J Clin Invest. 2008 Jul 1;118(7):2438-2447. PMC2430496, F7
Pathway figure: Proteinase 3 and neutrophil elastase enhance inflammation in mice by inactivating antiinflammatory progranulin
